MNXR201363: reaction in the MetaNetX namespace

Reaction: reduced [NADPH--hemoprotein reductase] + 6-oxocampestanol + O2 = oxidized [NADPH--hemoprotein reductase] + cathasterone + H2O
Not balanced or not checked.
Compounds:
- reduced [NADPH--hemoprotein reductase] (MNXM1090405; rheaG:11964)
- 6-oxocampestanol (MNXM38924; chebi:20747), C28H48O2, charge 0, SMILES CC(C)[C@H](C)CC[C@@H](C)[C@H]1CC[C@H]2[C@@H]3CC(=O)[C@H]4C[C@@H](O)CC[C@]4(C)[C@H]3CC[C@]12C
- O2 (MNXM735438; chebi:15379), O2, charge 0, SMILES O=O
- oxidized [NADPH--hemoprotein reductase] (MNXM1090406; rheaG:11965)
- cathasterone (MNXM45839; chebi:23057), C28H48O3, charge 0, SMILES CC(C)[C@H](C)C[C@H](O)[C@@H](C)[C@H]1CC[C@H]2[C@@H]3CC(=O)[C@H]4C[C@@H](O)CC[C@]4(C)[C@H]3CC[C@]12C
- H2O (WATER; mnx:WATER), H2O, charge 0, SMILES [H]O[H]

The same reaction in each source database:
- Rhea 70003: 6-oxocampestanol + reduced [NADPH--hemoprotein reductase] + O2 = cathasterone + oxidized [NADPH--hemoprotein reductase] + H2O + H(+)
